Curated chemical-gene interactions, Comparative Toxicogenomics Database (part 3 of 3)
Organism: Homo sapiens

- ZNF687, ZNF689, ZNF69, ZNF696, ZNF697, ZNF699, ZNF70, ZNF708, ZNF71, ZNF710, ZNF711, ZNF714, ZNF717, ZNF718, ZNF721, ZNF736, ZNF737, ZNF74, ZNF740, ZNF746, ZNF749, ZNF75A, ZNF75D, ZNF761, ZNF765, ZNF766, ZNF768, ZNF770, ZNF772, ZNF773, ZNF778, ZNF780A, ZNF780B, ZNF782, ZNF783, ZNF784, ZNF786, ZNF787, ZNF79, ZNF790, ZNF791, ZNF792, ZNF793, ZNF799, ZNF8, ZNF80, ZNF800, ZNF805, ZNF808, ZNF81, ZNF813, ZNF814, ZNF816, ZNF827, ZNF829, ZNF83, ZNF831, ZNF836, ZNF839, ZNF84, ZNF841, ZNF845, ZNF846, ZNF85, ZNF850, ZNF852, ZNF860, ZNF865, ZNF879, ZNF880, ZNF888, ZNF891, ZNF90, ZNF91, ZNF92, ZNF93, ZNHIT1, ZNHIT3, ZNHIT6, ZNRF1, ZRANB2, ZSCAN12, ZSCAN16, ZSCAN18, ZSCAN2, ZSCAN20, ZSCAN21, ZSCAN22, ZSCAN26, ZSCAN29, ZSCAN30, ZSCAN5A, ZSCAN9, ZSWIM5, ZSWIM6, ZSWIM8, ZW10, ZXDA, ZXDB, ZXDC, ZYX, ZZEF1 (PMID 37042841)

The compound results in increased expression of mRNA:
- ADIPOQ, CDHR1, CEBPA, CIDEC, FABP4, FABP5, FASN, FNDC5, GPBAR1, ITIH1, ITIH5, LDLR, LPL, PCK1, PLIN1, PPP1R1A, SLCO4C1, SREBF1 (PMID 28934090)
- CDH2, CKB, CXCL8, DNPH1, DUSP5, EGF, EGFR, EREG, MICAL2, MYC, PFN1, SAMD9, SCUBE3 (PMID 35776891)
- CPT2, DGAT2, HMGCR, SREBF2 (PMID 30966736)
- CYP19A1, HSD17B1 (PMID 38450882)
- HSD3B1, MUC1 (PMID 28282128)
- CYP11A1 (PMID 22446829)
- PPARG (PMID 25062436)
- TP53 (PMID 25510514)

The compound results in decreased expression of mRNA:
- AMZ1, BPIFB4, CNN1, CORIN, FBXL22, GPR78, KRT18, MYH11, NSG1, RGS5 (PMID 28934090)
- CDH1, MCC (PMID 35776891)
- CPT1A (PMID 30966736)
- PAPPA (PMID 28282128)
- SULT2A1 (PMID 22446829)

The compound results in increased expression of protein:
- DDIT3, EIF2AK3, HSPA5 (PMID 38450882)
- FABP4 (PMID 28934090)
- H2AX (PMID 36372259)

The compound results in increased activity of protein:
- ESR1, NR1I2 (PMID 24051214)
- ESR2 (PMID 26778350)
- NR1I3 (PMID 26187274)
- PPARG (PMID 26172262)

The compound results in decreased activity of protein:
- AR, NR3C1 (PMID 24051214)
- CES1 (PMID 31268531)

The compound metabolite results in increased activity of protein:
- ESR1, ESR2, NR1I2 (PMID 26778350)

The compound affects the expression of protein:
- INS (PMID 35563431)

The compound results in increased secretion of protein:
- INS (PMID 35563431)

The compound binds to protein:
- PPARG (PMID 25062436)

The compound metabolite binds to protein:
- PPARG (PMID 25314719)

The compound binds to gene:
- TP53 (PMID 25510514)

Interactions in context:
- the compound inhibits the reaction [T0901317 results in increased expression of ABCG1 mRNA] (PMID 31724879)
- the compound binds to and results in decreased activity of AR protein (PMID 23398518)
- the compound inhibits the reaction [[6-fluorotestosterone co-treated with Norgestrel] binds to and results in increased activity of AR protein] (PMID 33049310)
- the compound inhibits the reaction [Dihydrotestosterone results in increased activity of AR protein] (PMID 26778350, 28728110)
- the compound metabolite inhibits the reaction [Dihydrotestosterone results in increased activity of AR protein] (PMID 26778350)
- [Flame Retardants results in increased abundance of the compound] which results in decreased expression of ATF3 protein (PMID 39192017)
- CD36 protein affects the reaction [the compound results in increased expression of CYP11A1 mRNA] (PMID 38450882)
- CD36 protein affects the reaction [the compound results in increased expression of CYP19A1 mRNA] (PMID 38450882)
- CD36 protein affects the reaction [the compound results in increased expression of DDIT3 protein] (PMID 38450882)
- CD36 protein affects the reaction [the compound results in increased expression of EIF2AK3 protein] (PMID 38450882)
- CD36 protein affects the reaction [the compound results in increased expression of HSD17B1 mRNA] (PMID 38450882)
- CD36 protein affects the reaction [the compound results in increased expression of HSPA5 protein] (PMID 38450882)
- [CD36 protein co-treated with the compound] affects the expression of STAR mRNA (PMID 38450882)
- [CD36 protein co-treated with the compound] affects the phosphorylation of EIF2S1 protein (PMID 38450882)
- [1-Methyl-3-isobutylxanthine co-treated with INS protein co-treated with the compound analog] results in increased expression of CEBPA mRNA (PMID 28437481)
- [1-Methyl-3-isobutylxanthine co-treated with INS protein co-treated with the compound] results in increased expression of CEBPA mRNA (PMID 28437481)
- the compound inhibits the reaction [CES1 protein results in increased metabolism of and results in increased activity of imidapril] (PMID 31268531)
- [CGB3 protein co-treated with the compound] results in increased secretion of Testosterone (PMID 26049154)
- the compound inhibits the reaction [CGB3 protein results in increased expression of CYP17A1 mRNA] (PMID 26049154)
- the compound inhibits the reaction [CGB3 protein results in increased expression of HSD17B13 mRNA] (PMID 26049154)
- the compound inhibits the reaction [Acetylcholine results in increased activity of [CHRNA4 protein co-treated with CHRNB2 protein]] (PMID 22750351)
- 2-chloro-5-nitrobenzanilide inhibits the reaction [the compound results in increased expression of CYP11A1 mRNA] (PMID 38450882)
- [IMOL S-140 co-treated with the compound co-treated with tris(chloroethyl)phosphate co-treated with diphenylcresyl phosphate co-treated with tert-butylphenyl diphenyl phosphate co-treated with tri-xylenyl phosphate] results in increased expression of CYP11A1 mRNA (PMID 38603619)
- 2-chloro-5-nitrobenzanilide inhibits the reaction [the compound results in increased expression of CYP19A1 mRNA] (PMID 38450882)
- [IMOL S-140 co-treated with the compound co-treated with tris(chloroethyl)phosphate co-treated with diphenylcresyl phosphate co-treated with tert-butylphenyl diphenyl phosphate co-treated with tri-xylenyl phosphate] results in increased expression of CYP19A1 mRNA (PMID 38603619)
- the compound binds to and results in increased activity of ESR1 protein (PMID 23398518, 33049310)
- the compound metabolite inhibits the reaction [Estradiol results in increased activity of ESR2 protein] (PMID 26778350)
- [1-Methyl-3-isobutylxanthine co-treated with INS protein co-treated with the compound analog] results in increased expression of FABP4 mRNA (PMID 28437481)
- [1-Methyl-3-isobutylxanthine co-treated with INS protein co-treated with the compound analog] results in increased expression of FABP4 protein (PMID 28437481)
- [1-Methyl-3-isobutylxanthine co-treated with INS protein co-treated with the compound] results in increased expression of FABP4 mRNA (PMID 28437481)
- [1-Methyl-3-isobutylxanthine co-treated with INS protein co-treated with the compound] results in increased expression of FABP4 protein (PMID 28437481)
- 2-chloro-5-nitrobenzanilide inhibits the reaction [[1-Methyl-3-isobutylxanthine co-treated with INS protein co-treated with the compound analog] results in increased expression of FABP4 mRNA] (PMID 28437481)
- 2-chloro-5-nitrobenzanilide inhibits the reaction [[1-Methyl-3-isobutylxanthine co-treated with INS protein co-treated with the compound] results in increased expression of FABP4 mRNA] (PMID 28437481)
- 2-chloro-5-nitrobenzanilide inhibits the reaction [the compound results in increased expression of HSD17B1 mRNA] (PMID 38450882)
- 2-chloro-5-nitrobenzanilide inhibits the reaction [the compound results in increased expression of HSD3B1 mRNA] (PMID 38450882)
- PPARG protein affects the reaction [the compound results in increased expression of HSD3B1 mRNA] (PMID 28282128)
- [Flame Retardants results in increased abundance of the compound] which results in decreased expression of IDH1 protein (PMID 39192017)
- [1-Methyl-3-isobutylxanthine co-treated with INS protein co-treated with the compound analog] results in increased expression of LPL mRNA (PMID 28437481)
- [1-Methyl-3-isobutylxanthine co-treated with INS protein co-treated with the compound analog] results in increased expression of LPL protein (PMID 28437481)
- [1-Methyl-3-isobutylxanthine co-treated with INS protein co-treated with the compound analog] results in increased expression of PLIN1 mRNA (PMID 28437481)
- [1-Methyl-3-isobutylxanthine co-treated with INS protein co-treated with the compound analog] results in increased expression of PLIN1 protein (PMID 28437481)
- [1-Methyl-3-isobutylxanthine co-treated with INS protein co-treated with the compound analog] results in increased expression of PPARG mRNA (PMID 28437481)
- [1-Methyl-3-isobutylxanthine co-treated with INS protein co-treated with the compound] results in increased expression of LPL mRNA (PMID 28437481)
- [1-Methyl-3-isobutylxanthine co-treated with INS protein co-treated with the compound] results in increased expression of LPL protein (PMID 28437481)
- [1-Methyl-3-isobutylxanthine co-treated with INS protein co-treated with the compound] results in increased expression of PLIN1 mRNA (PMID 28437481)
- [1-Methyl-3-isobutylxanthine co-treated with INS protein co-treated with the compound] results in increased expression of PLIN1 protein (PMID 28437481)
- [1-Methyl-3-isobutylxanthine co-treated with INS protein co-treated with the compound] results in increased expression of PPARG mRNA (PMID 28437481)
- the compound promotes the reaction [Glucose results in increased secretion of INS protein] (PMID 35563431)
- [Dust results in increased abundance of the compound] inhibits the reaction [T0901317 results in increased activity of NR1H2 protein] (PMID 31724879)
- the compound inhibits the reaction [T0901317 results in increased activity of NR1H2 protein] (PMID 31724879)
- [Dust results in increased abundance of the compound] inhibits the reaction [T0901317 results in increased activity of NR1H3 protein] (PMID 31724879)
- the compound inhibits the reaction [T0901317 results in increased activity of NR1H3 protein] (PMID 31724879)
- the compound binds to and results in increased activity of NR1I2 protein (PMID 33049310)
- the compound inhibits the reaction [Hydrocortisone results in increased activity of NR3C1 protein] (PMID 26778350)
- the compound metabolite inhibits the reaction [Hydrocortisone results in increased activity of NR3C1 protein] (PMID 26778350)
- the compound binds to and results in decreased activity of PGR protein (PMID 23398518)
- [Flame Retardants results in increased abundance of the compound] which results in increased expression of PLIN2 protein (PMID 39192017)
- [Flame Retardants results in increased abundance of the compound] which results in decreased expression of PLIN5 protein (PMID 39192017)
- the compound binds to and results in decreased expression of PPARA protein (PMID 30966736)
- the compound binds to and results in decreased expression of PPARG protein (PMID 30966736)
- the compound binds to and results in increased activity of PPARG protein (PMID 33049310)
- the compound inhibits the reaction [Tretinoin results in increased expression of RARA mRNA] (PMID 25725299)
- the compound inhibits the reaction [Tretinoin results in increased expression of RARB mRNA] (PMID 25725299)
- the compound inhibits the reaction [Tretinoin results in increased expression of RARG mRNA] (PMID 25725299)
- [Flame Retardants results in increased abundance of the compound] which results in increased expression of SLC2A1 protein (PMID 39192017)
- [Flame Retardants results in increased abundance of the compound] which results in decreased expression of SLC2A2 protein (PMID 39192017)
- [Flame Retardants results in increased abundance of the compound] which results in decreased expression of SOD1 protein (PMID 39192017)
- [IMOL S-140 co-treated with the compound co-treated with tris(chloroethyl)phosphate co-treated with diphenylcresyl phosphate co-treated with tert-butylphenyl diphenyl phosphate co-treated with tri-xylenyl phosphate] inhibits the reaction [Bucladesine results in increased expression of STAR mRNA] (PMID 38603619)
- [IMOL S-140 co-treated with the compound co-treated with tris(chloroethyl)phosphate co-treated with diphenylcresyl phosphate co-treated with tert-butylphenyl diphenyl phosphate co-treated with tri-xylenyl phosphate] results in increased expression of STAR mRNA (PMID 38603619)

Effects on cell and tissue processes:
- the compound results in decreased aerobic respiration, in Hep G2 Cells (PMID 30966736)
- 2-chloro-5-nitrobenzanilide inhibits the reaction [the compound results in increased aldosterone secretion], in Placenta, Trophoblasts, Cell Line, Tumor, Extracellular Fluid (PMID 38450882)
- 4-phenylbutyric acid inhibits the reaction [the compound results in increased aldosterone secretion], in Placenta, Trophoblasts, Cell Line, Tumor, Extracellular Fluid (PMID 38450882)
- CD36 protein affects the reaction [the compound results in increased aldosterone secretion], in Placenta, Trophoblasts, Cell Line, Tumor, Extracellular Fluid (PMID 38450882)
- the compound results in increased aldosterone secretion, in Placenta, Trophoblasts, Cell Line, Tumor, Extracellular Fluid (PMID 38450882)
- the compound affects ATP metabolic process, in Hep G2 Cells (PMID 30966736)
- [the compound affects ATP metabolic process] which results in decreased abundance of Adenosine Triphosphate, in Hep G2 Cells (PMID 30966736)
- the compound results in decreased cell migration, in Neural Crest, Cells, Cultured (PMID 33969458)
- the compound results in decreased cell migration, in Ependymoglial Cells, Cells, Cultured (PMID 33969458)
- the compound affects ceramide metabolic process, in Mesenchymal Stem Cells, Cells, Cultured, Adipocytes (PMID 38048832)
- [the compound affects ceramide metabolic process] which results in increased export of Ceramides, in Mesenchymal Stem Cells, Cells, Cultured, Adipocytes, Extracellular Fluid (PMID 38048832)
- the compound results in decreased cholesterol homeostasis, in Hep G2 Cells (PMID 30966736)
- [the compound results in decreased cholesterol homeostasis] which results in increased abundance of Cholesterol, in Hep G2 Cells (PMID 30966736)
- 2-chloro-5-nitrobenzanilide inhibits the reaction [the compound results in increased estrogen secretion], in Placenta, Trophoblasts, Cell Line, Tumor (PMID 38450882)
- 2-chloro-5-nitrobenzanilide inhibits the reaction [the compound results in increased estrogen secretion], in Placenta, Trophoblasts, Cell Line, Tumor, Extracellular Fluid (PMID 38450882)
- [4-phenylbutyric acid co-treated with the compound] results in increased estrogen secretion, in Placenta, Trophoblasts, Cell Line, Tumor, Extracellular Fluid (PMID 38450882)
- CD36 protein affects the reaction [the compound results in increased estrogen secretion], in Placenta, Trophoblasts, Cell Line, Tumor, Extracellular Fluid (PMID 38450882)
- the compound results in increased estrogen secretion, in Placenta, Trophoblasts, Cell Line, Tumor, Extracellular Fluid (PMID 38450882)
- [1-Methyl-3-isobutylxanthine co-treated with INS protein co-treated with the compound analog] results in increased fat cell differentiation, in 3T3-L1 Cells (PMID 28437481)
- [[1-Methyl-3-isobutylxanthine co-treated with INS protein co-treated with the compound analog] results in increased fat cell differentiation] which results in increased lipid droplet formation, in 3T3-L1 Cells (PMID 28437481)
- [1-Methyl-3-isobutylxanthine co-treated with INS protein co-treated with the compound] results in increased fat cell differentiation, in 3T3-L1 Cells (PMID 28437481)
- [[1-Methyl-3-isobutylxanthine co-treated with INS protein co-treated with the compound] results in increased fat cell differentiation] which results in increased lipid droplet formation, in 3T3-L1 Cells (PMID 28437481)
- 2-chloro-5-nitrobenzanilide inhibits the reaction [the compound results in increased glucocorticoid secretion], in Placenta, Trophoblasts, Cell Line, Tumor, Extracellular Fluid (PMID 38450882)
- [4-phenylbutyric acid co-treated with the compound] results in increased glucocorticoid secretion, in Placenta, Trophoblasts, Cell Line, Tumor, Extracellular Fluid (PMID 38450882)
- CD36 protein affects the reaction [the compound results in increased glucocorticoid secretion], in Placenta, Trophoblasts, Cell Line, Tumor, Extracellular Fluid (PMID 38450882)
- the compound results in increased glucocorticoid secretion, in Placenta, Trophoblasts, Cell Line, Tumor, Extracellular Fluid (PMID 38450882)
- [the compound affects glucose metabolic process] which results in increased abundance of Blood Glucose, in Plasma (PMID 37042841)
- [the compound affects insulin metabolic process] which results in increased expression of INS protein, in Blood (PMID 37042841)
- [1-Methyl-3-isobutylxanthine co-treated with INS protein co-treated with the compound analog] results in increased lipid droplet formation, in 3T3-L1 Cells (PMID 28437481)
- [1-Methyl-3-isobutylxanthine co-treated with INS protein co-treated with the compound] results in increased lipid droplet formation, in 3T3-L1 Cells (PMID 28437481)
- 2-chloro-5-nitrobenzanilide inhibits the reaction [the compound results in increased lipid droplet formation], in Placenta, Trophoblasts, Cell Line, Tumor (PMID 38450882)
- 2-chloro-5-nitrobenzanilide promotes the reaction [[1-Methyl-3-isobutylxanthine co-treated with INS protein co-treated with the compound analog] results in increased lipid droplet formation], in 3T3-L1 Cells (PMID 28437481)
- 2-chloro-5-nitrobenzanilide promotes the reaction [[1-Methyl-3-isobutylxanthine co-treated with INS protein co-treated with the compound] results in increased lipid droplet formation], in 3T3-L1 Cells (PMID 28437481)
- CD36 protein affects the reaction [the compound results in increased lipid droplet formation], in Placenta, Trophoblasts, Cell Line, Tumor (PMID 38450882)
- [IMOL S-140 co-treated with the compound co-treated with tris(chloroethyl)phosphate co-treated with diphenylcresyl phosphate co-treated with tert-butylphenyl diphenyl phosphate co-treated with tri-xylenyl phosphate] results in increased lipid droplet formation, in Granulosa Cells, Cell Line, Tumor, Lipid Droplets (PMID 38603619)
- the compound results in increased lipid droplet formation, in Adipocytes (PMID 28934090)
- the compound results in increased lipid droplet formation, in Granulosa Cells, Cell Line, Tumor, Lipid Droplets (PMID 35135005)
- the compound results in increased lipid droplet formation, in Placenta, Trophoblasts, Cell Line, Tumor (PMID 38450882)
- 2-chloro-5-nitrobenzanilide inhibits the reaction [[the compound affects lipid metabolic process] which results in increased secretion of Cholesterol], in Placenta, Trophoblasts, Cell Line, Tumor, Extracellular Fluid (PMID 38450882)
- 2-chloro-5-nitrobenzanilide inhibits the reaction [[the compound affects lipid metabolic process] which results in increased secretion of Cholesterol, HDL], in Placenta, Trophoblasts, Cell Line, Tumor, Extracellular Fluid (PMID 38450882)
- 2-chloro-5-nitrobenzanilide inhibits the reaction [[the compound affects lipid metabolic process] which results in increased secretion of Cholesterol, LDL], in Placenta, Trophoblasts, Cell Line, Tumor, Extracellular Fluid (PMID 38450882)
- CD36 protein affects the reaction [[the compound affects lipid metabolic process] which results in increased secretion of Cholesterol], in Placenta, Trophoblasts, Cell Line, Tumor, Extracellular Fluid (PMID 38450882)
- CD36 protein affects the reaction [[the compound affects lipid metabolic process] which results in increased secretion of Cholesterol, HDL], in Placenta, Trophoblasts, Cell Line, Tumor, Extracellular Fluid (PMID 38450882)
- CD36 protein affects the reaction [[the compound affects lipid metabolic process] which results in increased secretion of Cholesterol, LDL], in Placenta, Trophoblasts, Cell Line, Tumor, Extracellular Fluid (PMID 38450882)
- the compound affects lipid metabolic process, in Placenta, Trophoblasts, Cell Line, Tumor (PMID 38450882)
- [the compound affects lipid metabolic process] which results in increased secretion of Cholesterol, in Placenta, Trophoblasts, Cell Line, Tumor, Extracellular Fluid (PMID 38450882)
- [the compound affects lipid metabolic process] which results in increased secretion of Cholesterol, HDL, in Placenta, Trophoblasts, Cell Line, Tumor, Extracellular Fluid (PMID 38450882)
- [the compound affects lipid metabolic process] which results in increased secretion of Cholesterol, LDL, in Placenta, Trophoblasts, Cell Line, Tumor, Extracellular Fluid (PMID 38450882)
- [IMOL S-140 co-treated with the compound co-treated with tris(chloroethyl)phosphate co-treated with diphenylcresyl phosphate co-treated with tert-butylphenyl diphenyl phosphate co-treated with tri-xylenyl phosphate] results in decreased lysosome, in Granulosa Cells, Cell Line, Tumor, Lysosomes (PMID 38603619)
- the compound results in increased lysosome, in Hep G2 Cells, Lysosomes (PMID 38518089)
- 1-aminobenzotriazole inhibits the reaction [the compound results in increased micronucleus organization], in Liver, Cell Line, Tumor (PMID 36372259)
- [3,4,5,3',4'-pentachlorobiphenyl co-treated with the compound] results in increased micronucleus organization, in Hep G2 Cells (PMID 36372259)
- [Ethanol co-treated with the compound] results in increased micronucleus organization, in Hep G2 Cells (PMID 36372259)
- [Rifampin co-treated with the compound] results in increased micronucleus organization, in Hep G2 Cells (PMID 36372259)
- the compound results in increased micronucleus organization, in Liver, Cell Line, Tumor (PMID 36372259)
- the compound results in increased mitochondrion, in Hep G2 Cells, Mitochondria (PMID 38518089)
- the compound results in decreased oligodendrocyte differentiation, in Fetus, Neural Stem Cells, Cells, Cultured (PMID 33969458)
- the compound affects phosphatidylcholine metabolic process, in Mesenchymal Stem Cells, Cells, Cultured, Adipocytes (PMID 38048832)
- [the compound affects phosphatidylcholine metabolic process] which results in increased export of Lysophosphatidylcholines, in Mesenchymal Stem Cells, Cells, Cultured, Adipocytes, Extracellular Fluid (PMID 38048832)
- the compound results in increased positive regulation of adipose tissue development, in Adipocytes (PMID 28934090)
- the compound results in increased positive regulation of cell migration, in Cell Line, Tumor, Liver (PMID 35776891)
- the compound results in increased positive regulation of cell population proliferation, in MCF-7 Cells (PMID 26979758, 37827210)
- [[IMOL S-140 co-treated with the compound co-treated with tris(chloroethyl)phosphate co-treated with diphenylcresyl phosphate co-treated with tert-butylphenyl diphenyl phosphate co-treated with tri-xylenyl phosphate] results in increased positive regulation of estradiol secretion] which results in increased secretion of Estradiol, in Granulosa Cells, Cell Line, Tumor, Lipid Droplets (PMID 38603619)
- the compound results in increased positive regulation of intracellular estrogen receptor signaling pathway, in MCF-7 Cells (PMID 26979758)
- the compound results in increased positive regulation of lipid storage, in Adipocytes (PMID 28934090)
- [[IMOL S-140 co-treated with the compound co-treated with tris(chloroethyl)phosphate co-treated with diphenylcresyl phosphate co-treated with tert-butylphenyl diphenyl phosphate co-treated with tri-xylenyl phosphate] results in increased positive regulation of progesterone secretion] which results in increased secretion of Progesterone, in Granulosa Cells, Cell Line, Tumor, Lipid Droplets (PMID 38603619)
- 2-chloro-5-nitrobenzanilide inhibits the reaction [the compound results in increased progesterone biosynthetic process], in Placenta, Cell Line, Tumor (PMID 28282128)
- the compound results in increased progesterone biosynthetic process, in Placenta, Cell Line, Tumor (PMID 28282128)
- 2-chloro-5-nitrobenzanilide inhibits the reaction [the compound results in increased progesterone secretion], in Placenta, Trophoblasts, Cell Line, Tumor, Extracellular Fluid (PMID 38450882)
- 4-phenylbutyric acid inhibits the reaction [the compound results in increased progesterone secretion], in Placenta, Trophoblasts, Cell Line, Tumor, Extracellular Fluid (PMID 38450882)
- CD36 protein affects the reaction [the compound results in increased progesterone secretion], in Placenta, Trophoblasts, Cell Line, Tumor, Extracellular Fluid (PMID 38450882)
- the compound results in increased progesterone secretion, in Placenta, Trophoblasts, Cell Line, Tumor, Extracellular Fluid (PMID 38450882)
- [the compound affects reactive oxygen species metabolic process] which results in decreased abundance of Reactive Oxygen Species, in Hep G2 Cells (PMID 38518089)
- [4-phenylbutyric acid co-treated with the compound] results in increased testosterone secretion, in Placenta, Trophoblasts, Cell Line, Tumor, Extracellular Fluid (PMID 38450882)
- the compound results in decreased triglyceride homeostasis, in Hep G2 Cells (PMID 30966736)
- [the compound results in decreased triglyceride homeostasis] which results in increased abundance of Triglycerides, in Hep G2 Cells (PMID 30966736)

Compound: triphenyl phosphate (MeSH C005445)
